EC 1.14.14.137: (+)-abscisic acid 8'-hydroxylase (BRENDA) (part 1 of 3)
KEGG pathways: Biosynthesis of secondary metabolites; Carotenoid biosynthesis

Cutler, A.J.; Rose, P.A.; Squires, T.M.; Loewen, M.K.; Shaw, A.C.; Quail, J.W.; Krochko, J.E.; Abrams, S.R. Inhibitors of abscisic acid 8'-hydroxylase (2000), Biochemistry, 39, 13614-13624.
Organisms: Zea mays
Substrates and products: (+)-S-abscisate + [reduced NADPH-hemoprotein reductase] + O2 -> 8'-hydroxyabscisate + [oxidized NADPH-hemoprotein reductase] + H2O
Inhibitors (-): (+)-1'-methoxy-abscisate (competitive); (+)-8'-acetylene-abscisate (suicide inhibitor); (+)-8'-cyano-abscisic acid (competitive); (+)-8'-ethyl-abscisic acid (competitive); (+)-8'-methylacetylene-abscisic acid (competitive); (+)-8'-methylene-abscisate (competitive); (+)-8'-propargyl-abscisate (competitive); (+)-9'-allyl-abscisate (suicide inhibitor); (+)-9'-propargyl-abscisate (suicide inhibitor); (-)-8'-propargyl-abscisate (competitive); (-)-9'-propargyl-abscisate (suicide inhibitor)
Ki: 0.00027 mM for (+)-9'-propargyl-abscisate (pH 7.6, 30°C); 0.0011 mM for (+)-8'-propargyl-abscisate (pH 7.6, 30°C); 0.0055 mM for (+)-9'-allyl-abscisate (pH 7.6, 30°C); 0.0111 mM for (+)-1'-methoxy-abscisate (pH 7.6, 30°C); 0.0129 mM for (+)-8'-ethyl-abscisic acid (pH 7.6, 30°C); 0.0135 mM for (-)-9'-propargyl-abscisate (pH 7.6, 30°C); 0.019 mM for (+)-8'-acetylene-abscisate (pH 7.6, 30°C); 0.056 mM for (-)-8'-propargyl-abscisate (pH 7.6, 30°C); 0.122 mM for (+)-8'-methylene-abscisate (pH 7.6, 30°C); 0.187 mM for (+)-8'-cyano-abscisic acid (pH 7.6, 30°C); 0.284 mM for (+)-8'-methylacetylene-abscisic acid (pH 7.6, 30°C)
KM: 0.016 mM for (+)-S-abscisate (pH 7.6, 30°C)
Source tissue: cell suspension culture

Ueno, K.; Yoneyama, H.; Saito, S.; Mizutani, M.; Sakata, K.; Hirai, N.; Todoroki, Y. A lead compound for the development of ABA 8'-hydroxylase inhibitors (2005), Bioorg. Med. Chem. Lett., 15, 5226-5229.
Organisms: Arabidopsis thaliana
Inhibitors (-): (+)-8',8'-difluoroabscisate (competitive); (1'S*,2'S*,6'S*)-(+-)-6-nor-2',3'-dihydro-4'-deoxo-8',8'-difluoro-abscisate (50% inhibition at 0.00063 mM); (1'S*,2'S*,6'S*)-(+-)-6-nor-2',3'-dihydro-4'-deoxo-abscisate (50% inhibition at 0.00091 mM)
Ki: 0.00017 mM for (+)-8',8'-difluoroabscisate (pH 7.25, 30°C); 0.0004 mM for (1'S*,2'S*,6'S*)-(+-)-6-nor-2',3'-dihydro-4'-deoxo-abscisate (pH 7.25, 30°C); 0.00041 mM for (1'S*,2'S*,6'S*)-(+-)-6-nor-2',3'-dihydro-4'-deoxo-8',8'-difluoro-abscisate (pH 7.25, 30°C)

Rose, P.A.; Cutler, A.J.; Irvine, N.M.; Shaw, A.C.; Squires, T.M.; Loewen, M.K.; Abrams, S.R. 8'-Acetylene ABA: an irreversible inhibitor of ABA 8'-hydroxylase (1997), Bioorg. Med. Chem. Lett., 7, 2543-2546.
Organisms: Zea mays
Inhibitors (-): (+)-8'-acetylene-abscisate (about 60% inactivation); not inactivating: (+)-8-methylene-abscisate, (+)-8-methylacetylene-abscisate
Source tissue: cell suspension culture

Kushiro, T.; Okamoto, M.; Nakabayashi, K.; Yamagishi, K.; Kitamura, S.; Asami, T.; Hirai, N.; Koshiba, T.; Kamiya, Y.; Nambara, E. The Arabidopsis cytochrome P450 CYP707A encodes ABA 8'-hydroxylases: key enzymes in ABA catabolism (2004), EMBO J., 23, 1647-1656.
Organisms: Arabidopsis thaliana
Protein: 4 isoforms, all induced by drought stress
Substrates and products: (+)-S-abscisate + [reduced NADPH-hemoprotein reductase] + O2 -> 8'-hydroxyabscisate + [oxidized NADPH-hemoprotein reductase] + H2O
Variants: CYP707A2 knockout mutant, hyperdormancy in seeds, accumulates 6fold higher levels of abscisic acid than wild-type
Names used: ABAQ 8-hydroxylase; CYP707A

Cutler, A.J.; Squires, T.M.; Loewen, M.K.; Balsevich, J.J. Induction of (+)-abscisic acid 8' hydroxylase by (+)-abscisic acid in cultured maize cells (1997), J. Exp. Bot., 48, 1787-1795.
Organisms: Zea mays
Protein: induction by abscisate, suppression by water stress
Substrates and products: (+)-S-abscisate + [reduced NADPH-hemoprotein reductase] + O2 -> 8'-hydroxyabscisate + [oxidized NADPH-hemoprotein reductase] + H2O; specific for (+)-isomer of abscisate
Source tissue: cell suspension culture

Windsor, M.L.; Zeevaart, J.A. Induction of ABA 8'-hydroxylase by (+)-S-, (-)-R- and 8'-8'-8'-trifluoro-S-abscisic acid in suspension cultures of potato and Arabidopsis (1997), Phytochemistry, 45, 931-934.
Organisms: Arabidopsis thaliana, Solanum tuberosum
Protein: about 3fold induction by (+)- or (-)-abscisate and about 15fold induction by 8,8,8-trifluoro-abscisate [Arabidopsis thaliana]; about 7fold induction by (+)- or (-)-abscisate [Solanum tuberosum]
Source tissue: cell suspension culture [Solanum tuberosum, Arabidopsis thaliana]

Krochko, J.E.; Abrams, G.D.; Loewen, M.K.; Abrams, S.R.; Cutler, A.J. (+)-Abscisic acid 8'-hydroxylase is a cytochrome P450 monooxygenase (1998), Plant Physiol., 118, 849-860.
Organisms: Zea mays
Protein: induction by abscisate
Cofactors: cytochrome P450; NADH may not substitute for NADPH
Activators (+): NADH
Inhibitors (-): CO (inhibition is reversible by blue and amber light); cytochrome c (oxidized form); inhibition of reaction at O2 concentrations less than 10% v/v; Tetcyclacis (50% inhibition at 0.001 mM)
Localisation: microsome (integral membrane protein)
Source tissue: cell suspension culture
pH optimum: 7.4-7.8
Renaturation: inhibition by CO is reversible by blue and amber light

Saito, S.; Hirai, N.; Matsumoto, C.; Ohigashi, H.; Ohta, D.; Sakata, K.; Mizutani, M. Arabidopsis CYP707As encode (+)-abscisic acid 8'-hydroxylase, a key enzyme in the oxidative catabolism of abscisic acid (2004), Plant Physiol., 134, 1439-1449.
Organisms: Arabidopsis thaliana
Protein: expression in baculovirus system, isoforms CYP707A1, CYP707A3, CYP707A4
Substrates and products: (+)-S-abscisate + [reduced NADPH-hemoprotein reductase] + O2 -> 8'-hydroxyabscisate + [oxidized NADPH-hemoprotein reductase] + H2O (isoform CYP707A3 is specific for (+)-isomer; product: isoform CYP707A3, no hydroxylation at 7 position); isomerisation of 8-hydroxy-abscisic acid to phaseic acid is not catalyzed by enzyme
Cofactors: NADH may not substitute for NADPH
Inhibitors (-): cytochrome c (0.1 mM, complete inhibition)
KM: 0.0013 mM for (+)-S-abscisate (pH 7.25, 30°C, isoform CYP707A3)
Localisation: microsome
Subunits: x * 53000, isoform CYC707A1, x * 52000, isoform CYP707A3, SDS-PAGE
Molecular weight: 52000 Da (x * 53000, isoform CYC707A1, x * 52000, isoform CYP707A3, SDS-PAGE); 53000 Da (x * 53000, isoform CYC707A1, x * 52000, isoform CYP707A3, SDS-PAGE)
Cloning: expression in baculovirus system, isoforms CYP707A1, CYP707A3, CYP707A4

Ueno, K.; Yoneyama, H.; Mizutani, M.; Hirai, N.; Todoroki, Y. Asymmetrical ligand binding by abscisic acid 8-hydroxylase (2007), Bioorg. Med. Chem., 15, 6311-6322.
Organisms: Arabidopsis thaliana
Natural substrates and products: (1'S)-(+)-abscisate + [reduced NADPH-hemoprotein reductase] + O2 -> 8'-hydroxyabscisate + [oxidized NADPH-hemoprotein reductase] + H2O (the enzyme is active with the naturally occuring (1'S)-(+)-enantiomer, but not with the naturally not occuring enantiomer (1'R)-(-)-abscisic acid. The C4'-oxo moiety coupled to the C2'-C3'-double bond in the key functional group for the enzyme to distinguish (1'S)-(+)-abscisic acid from (1'R)-(-)-abscisic acid)
Substrates and products: (2Z,4E)-5-[(1R,6R)-1-hydroxy-2,2,6-trimethylcyclohexyl]penta-2,4-dienoic acid + [reduced NADPH-hemoprotein reductase] + O2 -> ? + [oxidized NADPH-hemoprotein reductase] + H2O (a structural analogue of abscisic acid lacking the C6 methyl group and the alpha,beta-unsaturated carbonyl in the six-membered ring, synthesis, overview. Both enantiomers of this analogue bind to the enzyme); (2Z,4E)-5-[(1S,6S)-1-hydroxy-2,2,6-trimethylcyclohexyl]penta-2,4-dienoic acid + [reduced NADPH-hemoprotein reductase] + O2 -> ? + [oxidized NADPH-hemoprotein reductase] + H2O (a structural analogue of abscisic acid lacking the C6 methyl group and the alpha,beta-unsaturated carbonyl in the six-membered ring, synthesis, overview. Both enantiomers of this analogue bind to the enzyme)
Inhibitors (-): (-)-AHI1 (competitive inhibition); (1'R)-(-)-4'-deoxo-abscisic acid (competitive inhibition); (1'R)-(-)-6-nor-abscisic acid (competitive inhibition); (1'R,2'R)-(-)-2',3'-dihydro-4'-deoxo-abscisic acid (competitive inhibition); inhibitor synthesis, overview. Conformational energy profiles of ligands by computational molecular dynamics simulation, inhibition kinetics, overview. No inhibition by (1'R,2'R)-(-)-2',3'-dihydro-abscisic acid
Ki: 0.00045 mM for (1'R,2'R)-(-)-2',3'-dihydro-4'-deoxo-abscisic acid (pH 7.2-7.3, 30°C); 0.027 mM for (1'R)-(-)-4'-deoxo-abscisic acid (pH 7.2-7.3, 30°C)
Function: metabolism (ABA 8'-hydroxylase is the major and key P450 enzyme in the abscisic acid catabolism); physiological function (ABA 8'-hydroxylase is the major and key P450 enzyme in the abscisic acid catabolism)
Localisation: microsome
pH optimum: 7.2-7.3 (assay at)
Temperature optimum: 30 °C (assay at)
Names used: ABA 8'-hydroxylase; abscisic acid 8'-hydroxylase; CYP707A; CYP707A3

Todoroki, Y.; Kobayashi, K.; Yoneyama, H.; Hiramatsu, S.; Jin, M.H.; Watanabe, B.; Mizutani, M.; Hirai, N. Structure-activity relationship of uniconazole, a potent inhibitor of ABA 8-hydroxylase, with a focus on hydrophilic functional groups and conformation (2008), Bioorg. Med. Chem., 16, 3141-3152.
Organisms: Arabidopsis thaliana
Natural substrates and products: (+)-abscisic acid + [reduced NADPH-hemoprotein reductase] + O2 -> 8'-hydroxyabscisate + [oxidized NADPH-hemoprotein reductase] + H2O (key enzyme in abscisic acid catabolism)
Substrates and products: (+)-abscisic acid + [reduced NADPH-hemoprotein reductase] + O2 -> 8'-hydroxyabscisate + [oxidized NADPH-hemoprotein reductase] + H2O
Inhibitors (-): (E)-1-(1-(4-chlorophenyl)-3-fluoro-4,4-dimethylpent-1-en-2-yl)-1H-1,2,4-triazole (i.e. UNI-F); (E)-1-(1-(4-chlorophenyl)-4,4-dimethylpent-1-en-2-yl)-1H-imidazole (i.e. IMI-H); (S,E)-1-(1-(4-chlorophenyl)-3-fluoro-4,4-dimethylpent-1-en-2-yl)-1H-imidazole (i.e. IMI-F); (S,E)-1-(1-(4-chlorophenyl)-3-methoxy-4,4-dimethylpent-1-en-2-yl)-1H-imidazole (i.e. IMI-OMe); (Z)-1-(1-(4-chlorophenyl)-4,4-dimethylpent-1-en-2-yl)-1H-imidazole; 1-(4-chlorophenyl)-2-(1H-imidazol-1-yl)-4,4-dimethylpentan-1-ol; 1-(4-chlorophenyl)-2-(1H-imidazol-1-yl)-4,4-dimethylpentan-1-one; S-uniconazole (i.e. S-(+)-E-1-(4-chlorophenyl)-4,4-dimethyl-2-(1,2,4-triazo-1-yl)-1-penten-3-ol or UNI-OH, an azole-containing P450 inhibitor and a plant growth retardant, is a strong inhibitor of the enzyme, structure-activity relationship, the main site of action of UNI-OH is suggested to be ent-kaurene oxidase, EC 1.14.13.78, UNI-OH also inhibits brassinosteroid biosynthesis, and alters the level of other plant hormones, such as auxins, cytokinins, ethylene, and abscisic acid, overview); UNI-H; UNI-OMe
Ki: inhibition kinetics, computational methods, overview; 0.0012 mM for (S,E)-1-(1-(4-chlorophenyl)-3-methoxy-4,4-dimethylpent-1-en-2-yl)-1H-imidazole (pH 7.2-7.3, 30°C, recombinant enzyme); 0.0027 mM for S-(+)-uniconazole (pH 7.2-7.3, 30°C, recombinant enzyme); 0.0086 mM for UNI-OMe (pH 7.2-7.3, 30°C, recombinant enzyme); 0.034 mM for UNI-H (pH 7.2-7.3, 30°C, recombinant enzyme); 0.034 mM for (E)-1-(1-(4-chlorophenyl)-3-fluoro-4,4-dimethylpent-1-en-2-yl)-1H-1,2,4-triazole (pH 7.2-7.3, 30°C, recombinant enzyme)
Localisation: microsome
pH optimum: 7.2-7.3
Temperature optimum: 30 °C (assay at)
Names used: ABA 8-hydroxylase; CYP707A3

Shimomura, H.; Etoh, H.; Mizutani, M.; Hirai, N.; Todoroki, Y. Effect of the minor ABA metabolite 7-hydroxy-ABA on Arabidopsis ABA 8-hydroxylase CYP707A3 (2007), Bioorg. Med. Chem. Lett., 17, 4977-4981.
Organisms: Arabidopsis thaliana
Natural substrates and products: (+)-abscisic acid + [reduced NADPH-hemoprotein reductase] + O2 -> 8'-hydroxyabscisate + [oxidized NADPH-hemoprotein reductase] + H2O
Inhibitors (-): 1'-deoxy-7'-hydroxy abscisic acid (63% inhibition of the enzyme at 0.05 mM); 7'-oxo abscisic acid (24% inhibition of the enzyme at 0.05 mM); pH-dependent partition coefficient of the inhibitors at different pH values, overview, no inhibition by 7'-hydroxy abscisic acid, four-step synthesis of 7'-hydroxy-abscisic acid from alpha-ionone, overview
Names used: ABA 8-hydroxylase; CYP707A3

Saika, H.; Okamoto, M.; Miyoshi, K.; Kushiro, T.; Shinoda, S.; Jikumaru, Y.; Fujimoto, M.; Arikawa, T.; Takahashi, H.; Ando, M.; Arimura, S.; Miyao, A.; Hirochika, H.; Kamiya, Y.; Tsutsumi, N.; Nambara, E.; Nakazono, M. Ethylene promotes submergence-induced expression of OsABA8ox1, a gene that encodes ABA 8-hydroxylase in rice (2007), Plant Cell Physiol., 48, 287-298.
Organisms: Oryza sativa
Protein: CYP707A5 (Q05JG2), CYP707A7 (Q0J185), CYP707A6 (Q6ZDE3) (CYP707A5 (Q05JG2): cv. Nipponbare, three genes OsABA8ox1; CYP707A7 (Q0J185): cv. Nipponbare, three genes OsABA8ox-3; CYP707A6 (Q6ZDE3): cv. Nipponbare, three genes OsABA8ox-2)
Natural substrates and products: a rapid decrease of the plant hormone abscisic acid to its oxidized derivative phaseic acid under submergence is a prerequisite for the enhanced elongation of submerged shoots of rice, ethylene has a regulatory role, overview
Activators (+): the mRNA level of OsABA8ox-2 does not increase under submergence culture conditions; the mRNA level of OsABA8ox-3 does not increase under submergence culture conditions; treatment of aerobic seedlings with ethylene and its precursor 1-aminocyclopropane-1-carboxylate rapidly induces the expression of OsABA8ox1, which is suppressed by 1-methylcyclopropene, an inhibitor of ethylene action. the mRNA level of OsABA8ox1 increases dramatically within 1 h under submergence culture conditions
Localisation: microsome
Source tissue: seedling; shoot
Cloning: three genes OsABA8ox1, -2 and -3, expression analysis, expression of gene OsABA8ox1 in Saccharomyces cerevisiae microsomes, expression of gene OsABA8ox1 as GFP-tagged protein in Allium cepa cells in the endoplasmic reticulum
Names used: ABA 8'-hydroxylase; CYP707A

Ueno, K.; Araki, Y.; Hirai, N.; Saito, S.; Mizutani, M.; Sakata, K.; Todoroki, Y. Differences between the structural requirements for ABA 8'-hydroxylase inhibition and for ABA activity (2005), Bioorg. Med. Chem., 13, 3359-3370.
Organisms: Arabidopsis thaliana
Substrates and products: (+)-S-abscisate + [reduced NADPH-hemoprotein reductase] + O2 -> 8'-hydroxyabscisate + [oxidized NADPH-hemoprotein reductase] + H2O; (+-)-3'-methyl-abscisate + [reduced NADPH-hemoprotein reductase] + O2 -> ? + [oxidized NADPH-hemoprotein reductase] + H2O (32% of the activity with (+)-S-abscisate); (+-)-abscisic acid-3'-thio-n-butyl thiol + [reduced NADPH-hemoprotein reductase] + O2 -> ? + [oxidized NADPH-hemoprotein reductase] + H2O (2% of the activity with (+)-S-abscisate); 1'-deoxy-(+)-S-abscisate + [reduced NADPH-hemoprotein reductase] + O2 -> ? + [oxidized NADPH-hemoprotein reductase] + H2O (99% of the activity with (+)-S-abscisate); 1'-deoxy-1'-fluoro-(+)-S-abscisate + [reduced NADPH-hemoprotein reductase] + O2 -> ? + [oxidized NADPH-hemoprotein reductase] + H2O (94% of the activity with (+)-S-abscisate); 2'alpha,3'alpha-dihydro-2'alpha,3'alpha-epoxy-(+)-S-abscisate + [reduced NADPH-hemoprotein reductase] + O2 -> ? + [oxidized NADPH-hemoprotein reductase] + H2O (19% of the activity with (+)-S-abscisate); 3'-bromo-(+)-S-abscisate + [reduced NADPH-hemoprotein reductase] + O2 -> ? + [oxidized NADPH-hemoprotein reductase] + H2O (5% of the activity with (+)-S-abscisate); 3'-chloro-(+)-S-abscisate + [reduced NADPH-hemoprotein reductase] + O2 -> ? + [oxidized NADPH-hemoprotein reductase] + H2O (19% of the activity with (+)-S-abscisate); 3'-fluoro-(+)-S-abscisate + [reduced NADPH-hemoprotein reductase] + O2 -> ? + [oxidized NADPH-hemoprotein reductase] + H2O (68% of the activity with (+)-S-abscisate); 6-nor-(+)-S-abscisate + [reduced NADPH-hemoprotein reductase] + O2 -> ? + [oxidized NADPH-hemoprotein reductase] + H2O (60% of the activity with (+)-S-abscisate); 7'-methyl-(+)-S-abscisate + [reduced NADPH-hemoprotein reductase] + O2 -> ? + [oxidized NADPH-hemoprotein reductase] + H2O (15% of the activity with (+)-S-abscisate); 7'-nor-(+)-S-abscisate + [reduced NADPH-hemoprotein reductase] + O2 -> ? + [oxidized NADPH-hemoprotein reductase] + H2O (15% of the activity with (+)-S-abscisate); 8'-fluoro-(+)-S-abscisate + [reduced NADPH-hemoprotein reductase] + O2 -> ? + [oxidized NADPH-hemoprotein reductase] + H2O (11% of the activity with (+)-S-abscisate); 8'-methylene-(+)-S-abscisate + [reduced NADPH-hemoprotein reductase] + O2 -> ? + [oxidized NADPH-hemoprotein reductase] + H2O (4% of the activity with (+)-S-abscisate); 9',9'-difluoro-(+)-S-abscisate + [reduced NADPH-hemoprotein reductase] + O2 -> 9',9'-difluoro-8'-hydroxy-(+)-S-abscisate + [oxidized NADPH-hemoprotein reductase] + H2O (3% of the activity with (+)-S-abscisate); 9'-fluoro-(+)-S-abscisate + [reduced NADPH-hemoprotein reductase] + O2 -> ? + [oxidized NADPH-hemoprotein reductase] + H2O (33% of the activity with (+)-S-abscisate); 9'-methyl-(+)-S-abscisate + [reduced NADPH-hemoprotein reductase] + O2 -> ? + [oxidized NADPH-hemoprotein reductase] + H2O (3% of the activity with (+)-S-abscisate); substrate recognition strictly requires the 6'-methyl groups
Inhibitors (-): (+-)-3'-methyl-abscisate (competitive, 64% inhibition at 0.05 mM); (+-)-abscisic acid-3'-thio-n-butyl thiol (competitive, 51% inhibition at 0.05 mM); 1'-deoxy-(+)-S-abscisate (competitive, 73% inhibition at 0.05 mM); 1'-deoxy-1'-fluoro-(+)-S-abscisate (competitive, 100% inhibition at 0.05 mM); 2'alpha,3'alpha-dihydro-2'alpha,3'alpha-epoxy-(+)-S-abscisate (competitive, 56% inhibition at 0.05 mM); 3'-azido-(+)-S-abscisate (competitive, 38% inhibition at 0.05 mM); 3'-bromo-(+)-S-abscisate (competitive, 65% inhibition at 0.05 mM); 3'-chloro-(+)-S-abscisate (competitive, 70% inhibition at 0.05 mM); 3'-fluoro-(+)-S-abscisate (competitive, 84% inhibition at 0.05 mM); 3'-iodo-(+)-S-abscisate (competitive, 54% inhibition at 0.05 mM); 5'alpha,8'-cyclo-(+)-S-abscisate (competitive, 28% inhibition at 0.05 mM); 6-nor-(+)-S-abscisate (competitive, 88% inhibition at 0.05 mM); 7'-methyl-(+)-S-abscisate (competitive, 83% inhibition at 0.05 mM); 7'-nor-(+)-S-abscisate (competitive, 28% inhibition at 0.05 mM); 8',8',8'-trifluoro-(+)-S-abscisate (competitive, 38% inhibition at 0.05 mM); 8',8'-difluoro-(+)-S-abscisate (competitive, 83% inhibition at 0.05 mM); 8'-fluoro-(+)-S-abscisate (competitive, 83% inhibition at 0.05 mM); 8'-methyl-(+)-S-abscisate (competitive, 35% inhibition at 0.05 mM); 8'-methylene-(+)-S-abscisate (competitive, 33% inhibition at 0.05 mM); 9',9',9'-trifluoro-(+)-S-abscisate (competitive, 55% inhibition at 0.05 mM); 9',9'-difluoro-(+)-S-abscisate (competitive, 76% inhibition at 0.05 mM); 9'-fluoro-(+)-S-abscisate (competitive, 83% inhibition at 0.05 mM); 9'-methyl-(+)-S-abscisate (competitive, 26% inhibition at 0.05 mM); abscisic aldehyde (competitive, 31% inhibition at 0.05 mM)
Ki: 0.00016 mM for 6-nor-(+)-S-abscisate (pH 7.25, 30°C); 0.00017 mM for 8',8'-difluoro-(+)-S-abscisate (pH 7.25, 30°C); 0.00025 mM for 9',9'-difluoro-(+)-S-abscisate (pH 7.25, 30°C); 0.00027 mM for 8'-fluoro-(+)-S-abscisate (pH 7.25, 30°C); 0.00071 mM for 8',8',8'-trifluoro-(+)-S-abscisate (pH 7.25, 30°C); 0.00078 mM for 9'-fluoro-(+)-S-abscisate (pH 7.25, 30°C); 0.00094 mM for 8'-methyl-(+)-S-abscisate (pH 7.25, 30°C); 0.00106 mM for 9',9',9'-trifluoro-(+)-S-abscisate (pH 7.25, 30°C); 0.00429 mM for 9'-methyl-(+)-S-abscisate (pH 7.25, 30°C); 0.00543 mM for 8'-methylene-(+)-S-abscisate (pH 7.25, 30°C)

Todoroki, Y.; Kobayashi, K.; Shirakura, M.; Aoyama, H.; Takatori, K.; Nimitkeatkai, H.; Jin, M.H.; Hiramatsu, S.; Ueno, K.; Kondo, S.; Mizutani, M.; Hirai, N. Abscinazole-F1, a conformationally restricted analogue of the plant growth retardant uniconazole and an inhibitor of ABA 8-hydroxylase CYP707A with no growth-retardant effect (2009), Bioorg. Med. Chem., 17, 6620-6630.
Organisms: Arabidopsis thaliana, Malus sylvestris, Oryza sativa
Protein: enzyme from recombinant Escherichia coli [Arabidopsis thaliana]; apple variant domestica, 90 days old seedlings [Malus sylvestris]; rice cultivar Nipponbare, length of second leaf sheath of 7 days old seedlings grown in test solution [Oryza sativa]
Natural substrates and products: S-(+)-abscisic acid + [reduced NADPH-hemoprotein reductase] + O2 -> 8'-hydroxyabscisic acid + [oxidized NADPH-hemoprotein reductase] + H2O [Arabidopsis thaliana, Oryza sativa, Malus sylvestris]
Substrates and products: (+)-S-abscisate + [reduced NADPH-hemoprotein reductase] + O2 -> 8'-hydroxyabscisate + [oxidized NADPH-hemoprotein reductase] + H2O [Arabidopsis thaliana]; S-(+)-abscisic acid + [reduced NADPH-hemoprotein reductase] + O2 -> 8'-hydroxyabscisic acid + [oxidized NADPH-hemoprotein reductase] + H2O (product: for inhibitor studies the decrease in production of phaseic acid is measured) [Arabidopsis thaliana]
Inhibitors (-): (1E,3R)-1-(4-chlorophenyl)-4,4-dimethyl-2-(1H-1,2,4-triazol-1-yl)pent-1-en-3-ol (27% inhibition of recombinant enzyme with 10 microM inhibitor) [Arabidopsis thaliana]; (1E,3R)-1-(4-chlorophenyl)-4,4-dimethyl-2-(1H-1,2,4-triazol-1-yl)pent-1-en-3-ol (27% inhibition of recombinant Arabidopsis enzyme with 10 microM inhibitor) [Oryza sativa]; (1E,3S)-1-(4-chlorophenyl)-4,4-dimethyl-2-(1H-1,2,4-triazol-1-yl)pent-1-en-3-ol (10% inhibition of recombinant enzyme with 10 microM inhibitor) [Arabidopsis thaliana]; (1E,3S)-1-(4-chlorophenyl)-4,4-dimethyl-2-(1H-1,2,4-triazol-1-yl)pent-1-en-3-ol (10% inhibition of recombinant Arabidopsis enzyme with 10 microM inhibitor) [Oryza sativa]; (E)-1-(4-chlorophenyl)-4,4-dimethyl-2-(1H-1,2,4-triazol-1-yl)pent-1-en-3-ol (14% inhibition of recombinant enzyme with 10 microM inhibitor; inhibitory activity is much weaker than that of S-UNI) [Arabidopsis thaliana]; (E)-1-(4-chlorophenyl)-4,4-dimethyl-2-(1H-1,2,4-triazol-1-yl)pent-1-en-3-ol (14% inhibition of recombinant Arabidopsis enzyme with 10 microM inhibitor) [Oryza sativa]; (E)-6-tert-butyl-5-(4-chlorobenzylidene)-5H-imidazo[2,1-c][1,4]oxazin-8(6H)-one (35% inhibition of recombinant enzyme with 10 microM inhibitor) [Arabidopsis thaliana]; (E)-6-tert-butyl-5-(4-chlorobenzylidene)-5H-imidazo[2,1-c][1,4]oxazin-8(6H)-one (35% inhibition of recombinant Arabidopsis enzyme with 10 microM inhibitor) [Oryza sativa]; (E)-6-tert-butyl-5-(4-chlorobenzylidene)-5H-imidazo[5,1-c][1,4]oxazin-8(6H)-one (52% inhibition of recombinant enzyme with 10 microM inhibitor) [Arabidopsis thaliana]; (E)-6-tert-butyl-5-(4-chlorobenzylidene)-5H-imidazo[5,1-c][1,4]oxazin-8(6H)-one (52% inhibition of recombinant Arabidopsis enzyme with 10 microM inhibitor) [Oryza sativa]; (E)-6-tert-butyl-5-(4-chlorobenzylidene)-5Himidazo[2,1-c][1,4]oxazin-8(6H)-one [Arabidopsis thaliana]; (E)-6-tert-butyl-5-(4-chlorobenzylidene)-5Himidazo[5,1-c][1,4]oxazin-8(6H)-one [Arabidopsis thaliana]; (E)-6-tert-butyl-5-(4-chlorobenzylidene)-6,8-dihydro-5H-imidazo[2,1-c][1,4]oxazin-8-ol (abscinazole-F1, 91% inhibition of recombinant enzyme with 10 microM inhibitor; abscinazole-F1, more than 50% inhibition at 0.01 mM, competitive inhibitor, is the most specific inhibitor against ABA 8'-hydroxylase, although it is not the strongest) [Arabidopsis thaliana]; (E)-6-tert-butyl-5-(4-chlorobenzylidene)-6,8-dihydro-5H-imidazo[2,1-c][1,4]oxazin-8-ol (abscinazole-F1, 91% inhibition of recombinant enzyme with 10 microM inhibitor) [Malus sylvestris]; (E)-6-tert-butyl-5-(4-chlorobenzylidene)-6,8-dihydro-5H-imidazo[2,1-c][1,4]oxazin-8-ol (abscinazole-F1, 91% inhibition of recombinant Arabidopsis enzyme with 10 microM inhibitor) [Oryza sativa]; (E)-6-tert-butyl-5-(4-chlorobenzylidene)-6,8-dihydro-5H-imidazo[2,1-c][1,4]oxazine (13% inhibition of recombinant enzyme with 10 microM inhibitor) [Arabidopsis thaliana]; (E)-6-tert-butyl-5-(4-chlorobenzylidene)-6,8-dihydro-5H-imidazo[2,1-c][1,4]oxazine (13% inhibition of recombinant Arabidopsis enzyme with 10 microM inhibitor) [Oryza sativa]; (E)-6-tert-butyl-5-(4-chlorobenzylidene)-6,8-dihydro-5H-imidazo[5,1-c][1,4]oxazine (100% inhibition of recombinant enzyme with 10 microM inhibitor; competitive inhibitor) [Arabidopsis thaliana]; (E)-6-tert-butyl-5-(4-chlorobenzylidene)-6,8-dihydro-5H-imidazo[5,1-c][1,4]oxazine (100% inhibition of recombinant Arabidopsis enzyme with 10 microM inhibitor) [Oryza sativa]; (E)-6-tert-butyl-5-(4-chlorobenzylidene)-6,8-dihydro-5H-[1,2,4]triazolo[5,1-c][1,4]oxazin-8-ol (69% inhibition of recombinant enzyme with 10 microM inhibitor; more than 50% inhibition at 0.01 mM) [Arabidopsis thaliana]; (E)-6-tert-butyl-5-(4-chlorobenzylidene)-6,8-dihydro-5H-[1,2,4]triazolo[5,1-c][1,4]oxazin-8-ol (69% inhibition of recombinant Arabidopsis enzyme with 10 microM inhibitor) [Oryza sativa]; (E)-6-tert-butyl-5-(4-chlorobenzylidene)-6,8-dihydro-5H-[1,2,4]triazolo[5,1-c][1,4]oxazine (31% inhibition of recombinant enzyme with 10 microM inhibitor) [Arabidopsis thaliana]
Inhibitors (-): (E)-6-tert-butyl-5-(4-chlorobenzylidene)-6,8-dihydro-5H-[1,2,4]triazolo[5,1-c][1,4]oxazine (31% inhibition of recombinant Arabidopsis enzyme with 10 microM inhibitor) [Oryza sativa]; 3R-(E)-6-tert-butyl-5-(4-chlorobenzylidene)-6,8-dihydro-5H-imidazo[2,1-c][1,4]oxazin-8-ol (abscinazole-F1, 95% inhibition of recombinant enzyme with 10 microM inhibitor) [Arabidopsis thaliana, Malus sylvestris]; 3R-(E)-6-tert-butyl-5-(4-chlorobenzylidene)-6,8-dihydro-5H-imidazo[2,1-c][1,4]oxazin-8-ol (abscinazole-F1, 95% inhibition of recombinant Arabidopsis enzyme with 10 microM inhibitor) [Oryza sativa]; 3S-(E)-6-tert-butyl-5-(4-chlorobenzylidene)-6,8-dihydro-5H-imidazo[2,1-c][1,4]oxazin-8-ol (abscinazole-F1, 96% inhibition of recombinant enzyme with 10 microM inhibitor) [Arabidopsis thaliana, Malus sylvestris]; 3S-(E)-6-tert-butyl-5-(4-chlorobenzylidene)-6,8-dihydro-5H-imidazo[2,1-c][1,4]oxazin-8-ol (abscinazole-F1, 96% inhibition of recombinant Arabidopsis enzyme with 10 microM inhibitor) [Oryza sativa]; R-(+)-E-1-(4-chlorophenyl)-4,4-dimethyl-2-(1,2,4-triazo-1-yl)-1-penten-3-ol (R-(+)-uniconazole, 79% inhibition of recombinant enzyme with 10 microM inhibitor) [Arabidopsis thaliana]; R-(+)-E-1-(4-chlorophenyl)-4,4-dimethyl-2-(1,2,4-triazo-1-yl)-1-penten-3-ol (R-(+)-uniconazole, 79% inhibition of recombinant Arabidopsis enzyme with 10 microM inhibitor) [Oryza sativa]; R-(E)-6-tert-butyl-5-(4-chlorobenzylidene)-6,8-dihydro-5H-imidazo[5,1-c][1,4]oxazine (87% inhibition of recombinant enzyme with 10 microM inhibitor) [Arabidopsis thaliana]; R-(E)-6-tert-butyl-5-(4-chlorobenzylidene)-6,8-dihydro-5H-imidazo[5,1-c][1,4]oxazine (87% inhibition of recombinant Arabidopsis enzyme with 10 microM inhibitor) [Oryza sativa]; S-(+)-E-1-(4-chlorophenyl)-4,4-dimethyl-2-(1,2,4-triazo-1-yl)-1-penten-3-ol (S-(+)-uniconazole, 100% inhibition of recombinant enzyme with 10 microM inhibitor) [Arabidopsis thaliana]; S-(+)-E-1-(4-chlorophenyl)-4,4-dimethyl-2-(1,2,4-triazo-1-yl)-1-penten-3-ol (S-(+)-uniconazole, 100% inhibition of recombinant Arabidopsis enzyme with 10 microM inhibitor) [Malus sylvestris, Oryza sativa]; S-(E)-6-tert-butyl-5-(4-chlorobenzylidene)-6,8-dihydro-5H-imidazo[5,1-c][1,4]oxazine (100% inhibition of recombinant enzyme with 10 microM inhibitor) [Arabidopsis thaliana]; S-(E)-6-tert-butyl-5-(4-chlorobenzylidene)-6,8-dihydro-5H-imidazo[5,1-c][1,4]oxazine (100% inhibition of recombinant Arabidopsis enzyme with 10 microM inhibitor) [Oryza sativa]; uniconazole [Arabidopsis thaliana]
Ki: 0.00001 mM for S-(+)-E-1-(4-chlorophenyl)-4,4-dimethyl-2-(1,2,4-triazo-1-yl)-1-penten-3-ol (10 microM inhibitor in 50 mM potassium phosphate buffer, pH 7.25, 50 microM NADPH, 30°C, recombinant enzyme) [Arabidopsis thaliana]; 0.00016 mM for S-(E)-6-tert-butyl-5-(4-chlorobenzylidene)-6,8-dihydro-5H-imidazo[5,1-c][1,4]oxazine (10 microM inhibitor in 50 mM potassium phosphate buffer, pH 7.25, 50 microM NADPH, 30°C, recombinant enzyme) [Arabidopsis thaliana]; 0.00042 mM for 3R-(E)-6-tert-butyl-5-(4-chlorobenzylidene)-6,8-dihydro-5H-imidazo[2,1-c][1,4]oxazin-8-ol (10 microM inhibitor in 50 mM potassium phosphate buffer, pH 7.25, 50 microM NADPH, 30°C, recombinant enzyme) [Arabidopsis thaliana]; 0.00042 mM for (E)-6-tert-butyl-5-(4-chlorobenzylidene)-6,8-dihydro-5H-imidazo[2,1-c][1,4]oxazin-8-ol (3R-enantiomer, pH 7.25, 30°C) [Arabidopsis thaliana]; 0.00052 mM for (E)-6-tert-butyl-5-(4-chlorobenzylidene)-5H-imidazo[5,1-c][1,4]oxazin-8(6H)-one (10 microM inhibitor in 50 mM potassium phosphate buffer, pH 7.25, 50 microM NADPH, 30°C, recombinant enzyme) [Arabidopsis thaliana]; 0.00097 mM for 3S-(E)-6-tert-butyl-5-(4-chlorobenzylidene)-6,8-dihydro-5H-imidazo[2,1-c][1,4]oxazin-8-ol (10 microM inhibitor in 50 mM potassium phosphate buffer, pH 7.25, 50 microM NADPH, 30°C, recombinant enzyme) [Arabidopsis thaliana]; 0.00097 mM for (E)-6-tert-butyl-5-(4-chlorobenzylidene)-6,8-dihydro-5H-imidazo[2,1-c][1,4]oxazin-8-ol (3S-enantiomer, pH 7.25, 30°C) [Arabidopsis thaliana]; 0.00145 mM for R-(+)-E-1-(4-chlorophenyl)-4,4-dimethyl-2-(1,2,4-triazo-1-yl)-1-penten-3-ol (10 microM inhibitor in 50 mM potassium phosphate buffer, pH 7.25, 50 microM NADPH, 30°C) [Arabidopsis thaliana]
IC50: 3R-isomer abscinazole-F1 (3R-(E)-6-tert-butyl-5-(4-chlorobenzylidene)-6,8-dihydro-5H-imidazo[2,1-c][1,4]oxazin-8-ol) has no growth-retardant effect on apple seedlings but induces stomatal closure and drought tolerance during dehydration at concentrations of 10, 50, and 100 microM (spray treatment) in contrast to uniconazole (S-(+)-E-1-(4-chlorophenyl)-4,4-dimethyl-2-(1,2,4-triazo-1-yl)-1-penten-3-ol) which has growth-retardant effects [Malus sylvestris]; no inhibition of rice seedling growth (second leaf sheath length) with (E)-6-tert-butyl-5-(4-chlorobenzylidene)-5Himidazo[2,1-c][1,4]oxazin-8(6H)-one, (E)-6-tert-butyl-5-(4-chlorobenzylidene)-6,8-dihydro-5H-imidazo[2,1-c][1,4]oxazin-8-ol, 3S-(E)-6-tert-butyl-5-(4-chlorobenzylidene)-6,8-dihydro-5H-imidazo[2,1-c][1,4]oxazin-8-ol, 3R-(E)-6-tert-butyl-5-(4-chlorobenzylidene)-6,8-dihydro-5H-imidazo[2,1-c][1,4]oxazin-8-ol [Oryza sativa]; 0.00018 mM for S-(+)-E-1-(4-chlorophenyl)-4,4-dimethyl-2-(1,2,4-triazo-1-yl)-1-penten-3-ol (rice seedling, growth of second leaf sheath after 7 days in inhibitor medium) [Oryza sativa]; 0.0013 mM for (1E,3S)-1-(4-chlorophenyl)-4,4-dimethyl-2-(1H-1,2,4-triazol-1-yl)pent-1-en-3-ol (rice seedling, growth of second leaf sheath after 7 days in inhibitor medium) [Oryza sativa]; 0.0023 mM for (E)-1-(4-chlorophenyl)-4,4-dimethyl-2-(1H-1,2,4-triazol-1-yl)pent-1-en-3-ol (rice seedling, growth of second leaf sheath after 7 days in inhibitor medium) [Oryza sativa]; 0.0032 mM for (E)-6-tert-butyl-5-(4-chlorobenzylidene)-6,8-dihydro-5H-[1,2,4]triazolo[5,1-c][1,4]oxazin-8-ol (rice seedling, growth of second leaf sheath after 7 days in inhibitor medium) [Oryza sativa]; 0.0078 mM for R-(+)-E-1-(4-chlorophenyl)-4,4-dimethyl-2-(1,2,4-triazo-1-yl)-1-penten-3-ol (rice seedling, growth of second leaf sheath after 7 days in inhibitor medium) [Oryza sativa]; 0.0082 mM for S-(E)-6-tert-butyl-5-(4-chlorobenzylidene)-6,8-dihydro-5H-imidazo[5,1-c][1,4]oxazine (rice seedling, growth of second leaf sheath after 7 days in inhibitor medium) [Oryza sativa]; 0.009 mM for (E)-6-tert-butyl-5-(4-chlorobenzylidene)-6,8-dihydro-5H-imidazo[5,1-c][1,4]oxazine (rice seedling, growth of second leaf sheath after 7 days in inhibitor medium) [Oryza sativa]; 0.012 mM for R-(E)-6-tert-butyl-5-(4-chlorobenzylidene)-6,8-dihydro-5H-imidazo[5,1-c][1,4]oxazine (rice seedling, growth of second leaf sheath after 7 days in inhibitor medium) [Oryza sativa]; 0.028 mM for (E)-6-tert-butyl-5-(4-chlorobenzylidene)-6,8-dihydro-5H-imidazo[2,1-c][1,4]oxazine (rice seedling, growth of second leaf sheath after 7 days in inhibitor medium) [Oryza sativa]; 0.046 mM for (1E,3R)-1-(4-chlorophenyl)-4,4-dimethyl-2-(1H-1,2,4-triazol-1-yl)pent-1-en-3-ol (rice seedling, growth of second leaf sheath after 7 days in inhibitor medium) [Oryza sativa]; 0.058 mM for (E)-6-tert-butyl-5-(4-chlorobenzylidene)-6,8-dihydro-5H-imidazo[2,1-c][1,4]oxazine (rice seedling, growth of second leaf sheath after 7 days in inhibitor medium) [Oryza sativa]; 0.078 mM for (E)-6-tert-butyl-5-(4-chlorobenzylidene)-6,8-dihydro-5H-[1,2,4]triazolo[5,1-c][1,4]oxazine (rice seedling, growth of second leaf sheath after 7 days in inhibitor medium) [Oryza sativa]
KM: 0.0034 mM for (+)-abscisic acid (50 mM potassium phosphate buffer, pH 7.25, 50 microM NADPH, 30°C) [Arabidopsis thaliana]
Function: metabolism (key enzyme in the catabolism of abscisic acid (plant hormone involved in stress tolerance, seed dormancy, and other physiological events)) [Arabidopsis thaliana, Oryza sativa, Malus sylvestris]
Localisation: microsome [Arabidopsis thaliana]
Cloning: recombinant truncated Arabidopsis enzyme (707A3d28, lack of putative membrane spanning segment at N-terminus), expressed in Escherichia coli BL21 [Arabidopsis thaliana]; truncated CYP707A3 (707A3d28), which lacks the putative membrane-spanning segment of the N-terminus, residues 3-28, coexpressed in Escherichia coli BL21 with Arabidopsis P450 reductase [Arabidopsis thaliana]
Purification: recombinant enzyme production is induced, cells centrifuged, pellets resuspended in buffer A (50 mM potassium phosphate buffer, pH 7.25, 20% glycerol, 1 mM EDTA, 0.1 mM dithiothreitol), sonicated, centrifuged, supernatants collected [Arabidopsis thaliana]
Application: agriculture (introduction of drought tolerance in apple seedlings, the 3R-isomer of the abscisic acid 8'-hydroxylase inhibitor abscinazole-F1 (3R-(E)-6-tert-butyl-5-(4-chlorobenzylidene)-6,8-dihydro-5H-imidazo[2,1-c][1,4]oxazin-8-ol) has no growth-retardant effect on apple seedlings but induces stomatal closure and drought tolerance during dehydration at concentrations of 10, 50, and 100 microM (spray treatment)) [Malus sylvestris]
Names used: ABA 8'-hydroxylase [Arabidopsis thaliana, Oryza sativa, Malus sylvestris]; abscisic acid 8'-hydroxylase [Arabidopsis thaliana, Oryza sativa, Malus sylvestris]; CYP707A [Arabidopsis thaliana]; CYP707A3 [Arabidopsis thaliana]